RHEA:47216: 17beta-estradiol + reduced [NADPH--hemoprotein reductase] + O2 = 6beta-hydroxyestradiol-17beta + oxidized [NADPH--hemoprotein reductase] + H2O + H(+)

Left side:
- 17beta-estradiol [17β-estradiol]: CHEBI:16469; formula C18H24O2, charge 0; SMILES C[C@]12CC[C@@H]3c4ccc(O)cc4CC[C@H]3[C@@H]1CC[C@@H]2O
- reduced [NADPH--hemoprotein reductase]: GENERIC:11964; reactive part FMNH2 (CHEBI:57618)
- O2 [dioxygen]: CHEBI:15379; formula O2, charge 0; SMILES O=O
Right side:
- 6beta-hydroxyestradiol-17beta [6β-hydroxy-17β-estradiol]: CHEBI:16784; formula C18H24O3, charge 0; SMILES C[C@]12CC[C@@H]3c4ccc(O)cc4[C@H](O)C[C@H]3[C@@H]1CC[C@@H]2O
- oxidized [NADPH--hemoprotein reductase]: GENERIC:11965; reactive part FMN (CHEBI:58210)
- H2O [water]: CHEBI:15377; formula H2O, charge 0; SMILES O
- H(+) [hydron]: CHEBI:15378; formula H, charge 1; SMILES [H+]
Reaction SMILES (left to right): [H][C@@]12CCC3=CC(O)=CC=C3[C@@]1([H])CC[C@]1(C)[C@@H](O)CC[C@@]21[H].CC1=C(C)C=C2C(=C1)NC1=C(NC(=O)NC1=O)N2C[C@H](O)[C@H](O)[C@H](O)COP(=O)([O-])[O-].O=O>>[H][C@@]12C[C@@H](O)C3=C(C=CC(O)=C3)[C@@]1([H])CC[C@]1(C)[C@@H](O)CC[C@@]21[H].CC1=C(C)C=C2C(=C1)/N=C1/C(=O)[N-]C(=O)N=C1N2C[C@H](O)[C@H](O)[C@H](O)COP(=O)([O-])[O-].[H]O[H].[H+]
Status: approved, chemically balanced.

Enzymes curated in Swiss-Prot (1 proteins, 1 organisms):
- Homo sapiens (Human): CYP3A7, Cytochrome P450 3A7 (P24462; physiological direction left-to-right; experimental; PMID:12865317, PMID:14559847)

Literature: PMID:14559847, PMID:14386
